Noncanonical NF-κB Signaling (SMP0614165)

Organism: Homo sapiens
Category: Metabolite Pathway / Signaling

Summary:
Activation of the non‑canonical NF‑κB pathway is initiated by engagement of specific TNF superfamily receptors (BAFF‑R, CD40, LTβR, RANK), which upon ligand binding recruit a TRAF3–TRAF2–cIAP1/2 E3 ubiquitin–ligase complex that targets TRAF3 for proteasomal degradation, thus rescuing NF‑κB–inducing kinase (NIK) from its constitutive turnover and allowing NIK to accumulate. Accumulated NIK phosphorylates and activates the IKKα homodimer, which in turn phosphorylates the p100 precursor on key serine residues, eliciting its partial processing by the β‑TrCP ubiquitin ligase into p52. The resulting RelB/p52 heterodimers translocate to the nucleus where they drive transcription of genes essential for secondary and tertiary lymphoid organogenesis, B‑cell maturation and class‑switch recombination, and thymic epithelial cell development for T‑cell central tolerance. This pathway operates with slow kinetics yet sustained activity, fitting its developmental and homeostatic roles, and is subject to tight negative feedback via IKKα‑mediated NIK degradation and OTUD7B‑mediated deubiquitination of TRAF3, restoring the steady‑state balance. Genetic defects in this cascade, such as mutations in NIK or the NF‑κB2 precursor p100, lead to immunodeficiency characterized by hypogammaglobulinemia and impaired lymphoid tissue formation, whereas aberrant activation is implicated in chronic inflammatory diseases and certain lymphoid malignancies, underscoring the pathway’s critical importance and therapeutic potential.

Proteins:
TRAF6

Genes in the diagram:
LTB, TRAF6, NFKB2, CD40LG, CD40, LTA, LTBR, TRAF3, TRAF2, CHUK, RELB, CXCL12, CCL21, BIRC3, TNFSF13B, BIRC2

References:
PMID 38433280, PMID 32958760, PMID 7999797, PMID 7679206, PMID 8094231, PMID 11172023, PMID 11676606, PMID 7530216, PMID 9367155, PMID 9568710, PMID 10708588, PMID 23664977, PMID 18606301, PMID 3555974, PMID 3001109, PMID 3536896, PMID 7916655